# Dihydrofolate reductase (gene DHFR, UniProt P00374, HMDBP00790, locus 5q11.2-q13.2)

Organism: Homo sapiens
Type: enzyme
EC: 1.5.1.3
General function: Involved in dihydrofolate reductase activity
Specific function: Key enzyme in folate metabolism. Contributes to the de novo mitochondrial thymidylate biosynthesis pathway. Catalyzes an essential reaction for de novo glycine and purine synthesis, and for DNA precursor synthesis. Binds its own mRNA and that of DHFRL1.
Domains: DHFR_1 (PF00186)

## Reactions
reaction R00936 (experimental data)
reaction R00937 (experimental data)
reaction R00939 (experimental data)
reaction R00940 (experimental data)
reaction R02235 (experimental data)
reaction R02236 (experimental data)

## Pathways
Dopa-responsive dystonia (SMP00486); Folate biosynthesis (map00790); Folate malabsorption, hereditary (SMP00724); Hyperphenylalaniemia due to guanosine triphosphate cyclohydrolase deficiency (SMP00487); Hyperphenylalaninemia due to 6-pyruvoyltetrahydropterin synthase deficiency (ptps) (SMP00488); Hyperphenylalaninemia due to dhpr-deficiency (SMP00489); Methotrexate Action Pathway (SMP00432); Methylenetetrahydrofolate Reductase Deficiency (MTHFRD) (SMP00543); One carbon pool by folate (map00670); One carbon pool by folate (map00670); Pterine Biosynthesis (SMP00005); Segawa syndrome (SMP00490); Sepiapterin reductase deficiency (SMP00491); tetrahydrofolate biosynthesis

## Associated metabolites
Folic acid; Tetrahydrofolic acid; Dihydrofolic acid; NADP; NADPH; Dihydrobiopterin (PMID 3189762); Pyrimethamine (PMID 12951104, 9380737, 9108546, 11752352); Trimethoprim (PMID 14629008, 14632594, 15115391, 15504856, 15561838, 11752352); Methotrexate (PMID 16971132, 17333344, 17130456, 11752352, 16647263, 16936229, 17586865); Pemetrexed (PMID 11524555, 11763166, 11841783, 11848474, 12023793, 11752352, 11252887, 11531245, 11742712, 14596699, 15795320, 12571811); Proguanil (PMID 10068594, 10998224, 11295178, 11740746, 12667224, 11752352); Trimetrexate (PMID 10386066, 11448221, 11752096, 12416030, 12649191, 10091649, 11752352); NAD; NADH; Hydrogen Ion

## Gene Ontology
Biological process: folic acid metabolic process; one-carbon metabolic process; response to methotrexate; tetrahydrofolate metabolic process; regulation of nitric-oxide synthase activity; tetrahydrofolate biosynthetic process; glycine biosynthetic process; regulation of transcription involved in G1/S phase of mitotic cell cycle; nucleotide biosynthetic process; nitric oxide metabolic process
Cellular component: nucleoplasm; cytosol
Function: oxidoreductase activity; binding; nucleotide binding; catalytic activity; oxidoreductase activity, acting on the ch-nh group of donors; nadp or nadph binding; oxidoreductase activity, acting on the ch-nh group of donors, nad or nadp as acceptor; dihydrofolate reductase activity
Molecular function: dihydrofolate reductase activity; mRNA binding; NADP binding; drug binding
Process: cellular nitrogen compound metabolic process; nitrogen compound metabolic process; metabolic process; nucleobase, nucleoside, nucleotide and nucleic acid metabolic process; cellular metabolic process; nucleoside phosphate metabolic process; nucleobase, nucleoside and nucleotide metabolic process; oxidation reduction; cellular amino acid and derivative metabolic process; cellular amino acid metabolic process; glycine biosynthetic process; nucleotide biosynthetic process; glycine metabolic process; serine family amino acid metabolic process; nucleotide metabolic process

## References
PMID 15489334, PMID 6323448, PMID 6687716, PMID 6235374, PMID 3383852, PMID 2248959, PMID 1731871, PMID 7890613, PMID 9374868, PMID 9719595, PMID 12096917, PMID 12657784, PMID 12925791, PMID 15039552, PMID 15681865, PMID 16222560, PMID 17569517, PMID 19196009, PMID 19478082, PMID 19719239